EC 1.13.12.5: Renilla-type luciferase (BRENDA) (part 1 of 3)
Synonyms: 19kOLase, aequorin, aequorin-1, BFP-aq, blue fluorescent protein from the calcium-binding photoprotein aequorin, Caussia princeps luciferase, clytin, extGLuc, extRLuc, firefly luciferase, fluc, Gaussia luciferase, Gaussia luciferase enzyme, Gaussia princeps luciferase, Gaussia-luciferase, GFP-aq, GLase, Luc, luciferase, luciferase (Renilla luciferin), m-Rluc8, membrane-anchored RLUc, Oplophorus luciferase, PI-Rluc, R-Luc, Renilla luciferase, Renilla luciferase-547, Renilla luciferin 2-monooxygenase, Renilla muelleri luciferase, Renilla reniformis luciferase, Renilla-luciferase, Renilla-luciferin 2-monooxygenase, Renilla-type luciferase, RLase, RLase-547, RLuc, RLuc8, short peptide-inserted-Renilla luciferase

Cormier, M.J.; Hori, K.; Anderson, J.M. Bioluminescence in coelenterates (1974), Biochim. Biophys. Acta, 346, 137-164.
Organisms: Renilla koellikeri, Renilla muelleri, Renilla reniformis
Protein: sea pansy [Renilla reniformis]
Reaction and mechanism: coelenterazine h + O2 = excited coelenteramide h monoanion + CO2 (mechanism) [Renilla reniformis, Renilla muelleri, Renilla koellikeri]
Natural substrates and products: Renilla luciferin + O2 -> oxidized Renilla luciferin + CO2 + hv [Renilla reniformis]
Substrates and products: Renilla luciferin + O2 -> oxidized Renilla luciferin + CO2 + hv [Renilla muelleri, Renilla koellikeri]

Matthews, J.C.; Hori, K.; Cormier, M.J. Purification and properties of Renilla reniformis luciferase (1977), Biochemistry, 16, 85-91.
Organisms: Renilla reniformis
Natural substrates and products: Renilla luciferin + O2 -> oxidized Renilla luciferin + CO2 + hv
Substrates and products: D-luciferin + O2 + ATP -> oxidized D-luciferin + CO2 + H2O + AMP + diphosphate + hv
Metals and ions: KCl (stimulation, optimum at 0.5 M); NaCl (stimulation, optimum at 0.5 M)
Activators (+): bovine serum albumin (addition to reaction mixture enhances luciferase activity)
Inhibitors (-): Ca2+; Cu2+; Fe2+; Mn2+; oxyluciferin (competitive); p-Benzyloxyaniline; Sr2+; Zn2+
kcat: 1.85 s-1 for Luciferin
Post-translational modification: glycoprotein (3% carbohydrate by weight, glucosamine and galactosamine)
Subunits: monomer (1 * 37000, SDS-PAGE, amino acid composition); tendency to self-association, forming inactive dimers and higher molecular weight species
Molecular weight: 33000-38000 Da (gel filtration); 33000-38000 Da (sedimentation equilibrium, sedimentation velocity, SDS-PAGE); 37000 Da (1 * 37000, SDS-PAGE, amino acid composition)
pH optimum: 7.4
Temperature optimum: 32 °C
pH stability: 6-10
Thermal stability: 45 °C (1 h, stable)

DeLuca, M.; Dempsey, M.E.; Hori, K.; Wampler, J.E.; Cormier, M.J. Mechanism of oxidative carbon dioxide production during Renilla reniformis bioluminescence (1971), Proc. Natl. Acad. Sci. USA, 68, 1658-1660.
Organisms: Renilla reniformis
Natural substrates and products: Renilla luciferin + O2 -> oxidized Renilla luciferin + CO2 + hv

Hart, R.C.; Matthews, J.C.; Hori, K.; Cormier, M.J. Renilla reniformis bioluminescence: luciferase-catalyzed production of nonradiating excited states from luciferin analogues and elucidation of the excited state species involved in energy transfer to Renilla green fluorescent protein (1979), Biochemistry, 18, 2204-2210.
Organisms: Renilla reniformis
Reaction and mechanism: coelenterazine h + O2 = excited coelenteramide h monoanion + CO2 (mechanism)
Natural substrates and products: Renilla luciferin + O2 -> oxidized Renilla luciferin + CO2 + hv
Substrates and products: benzylluciferin + O2 -> oxidized benzylluciferin + CO2 + hv; benzylluciferin methyl ether + O2 -> oxidized benzylluciferin methyl ether + CO2 + hv; coelenterate-type luciferin + O2 -> oxidized coelenterate-type luciferin + CO2 + hv; 8-benzyl-2-(4-hydroxybenzyl)-6-(4-hydroxyphenyl)imidazo-[1,2-a]pyrazin-3 (7H)-one is similar to, and as active as Renilla luciferin, the native luciferin has the benzyl group replaced by an unidentified group of approximately 200 Da
kcat: turnover number of luciferin-analogues; 0.983 s-1 for benzylluciferin methyl ether; 1.85 s-1 for benzylluciferin

Matthews, J.C.; Hori, K.; Cormier, M.J. Substrate and substrate analogue binding properties of Renilla luciferase (1977), Biochemistry, 16, 5217-5220.
Organisms: Renilla reniformis
Substrates and products: methyl luciferin + O2 -> ?; Renilla luciferin + O2 -> oxidized Renilla luciferin + CO2 + hv
Inhibitors (-): 2-Benzylamidopyrazine; Benzyl luciferyl sulfate; Benzyl oxyluciferin; benzylamine; Dibenzyl amine; Etioluciferin; Luciferyl sulfate; methyl oxyluciferin; p-anisidine; p-Benzyloxyaniline; phenol; Toluene; tyramine
kcat: 0.0167 s-1 for methyl luciferin
Subunits: anaerobic luciferin binding promotes a rapid concentration-dependent aggregation of luciferase, which results in irreversible inactivation of the enzyme
Oxidation stability: anaerobic luciferin binding promotes a rapid concentration-dependent aggregation of luciferase, which results in irreversible inactivation of the enzyme

Karkhanis, Y.D.; Cormier, M.J. Isolation and properties of Renilla reniformis luciferase, a low molecular weight energy conversion enzyme (1971), Biochemistry, 10, 317-326.
Organisms: Renilla reniformis
Substrates and products: Renilla luciferin + O2 -> oxidized Renilla luciferin + CO2 + hv
Post-translational modification: glycoprotein (each subunit contains 2 glucosamine residues)
Subunits: dimer or trimer (2 * or 3 * 12000, SDS-PAGE)
Molecular weight: 12000 Da (2 * or 3 * 12000, SDS-PAGE); 33000-38000 Da (gel filtration)

Liu, J.; Escher, A. Improved assay sensitivity of an engineered secreted Renilla luciferase (1999), Gene, 237, 153-159.
Organisms: Renilla reniformis
Variants: mutation Cys152Ala in fusion to signal peptide of human interleukin-2 stabilizes

Liu, J.; O'Kane, D.J.; Escher, A. Secretion of functional Renilla reniformis luciferase by mammalian cells (1997), Gene, 203, 141-148.
Organisms: Renilla reniformis
Variants: functional enzyme secreted by mammalian cells due to fusion to the signal peptide of human interleukin-2

Bhaumik, S.; Lewis, X.Z.; Gambhir, S.S. Optical imaging of Renilla luciferase, synthetic Renilla luciferase, and firefly luciferase reporter gene expression in living mice (2004), J. Biomed. Opt., 9, 578-586.
Organisms: Renilla reniformis
Protein: expression of native gene and commercial gene, optimized for expression, in several cell lines and in mouse
Substrates and products: coelenterazine + O2 -> oxidized coelenterazine + CO2 + hn
Application: biotechnology (expression of native gene and commercial synthetic gene, optimized for expression, in several cell lines and in mouse. Use of synthetic gene as primary reporter gene with high sensitivity in living rodents)

Zhao, H.; Doyle, T.C.; Wong, R.J.; Cao, Y.; Stevenson, D.K.; Piwnica-Worms, D.; Contag, C.H. Characterization of coelenterazine analogs for measurements of Renilla luciferase activity in live cells and living animals (2004), Mol. Imaging, 3, 43-54.
Organisms: Renilla reniformis
Substrates and products: 12-benzyl-8-hydroxy-2-(4-hydroxybenzyl)-5,11-dihydrobenzo[f]imidazo[1,2-a]quinoxalin-3(6H)-one + O2 -> oxidized 12-benzyl-8-hydroxy-2-(4-hydroxybenzyl)-5,11-dihydrobenzo[f]imidazo[1,2-a]quinoxalin-3(6H)-one + CO2 + hnu; 2,8-dibenzyl-6-(4-hydroxyphenyl)imidazo[1,2-a]pyrazin-3(7H)-one + O2 -> oxidized 2,8-dibenzyl-6-(4-hydroxyphenyl)imidazo[1,2-a]pyrazin-3(7H)-one + CO2 + hn; 8-benzyl-2-(4-fluorobenzyl)-6-(4-hydroxyphenyl)imidazo[1,2-a]pyrazin-3(7H)-one + O2 -> oxidized 8-benzyl-2-(4-fluorobenzyl)-6-(4-hydroxyphenyl)imidazo[1,2-a]pyrazin-3(7H)-one + CO2 + hnu; 8-benzyl-2-(4-hydroxybenzyl)-6-(4-hydroxyphenyl)imidazo[1,2-a]pyrazin-3(7H)-one + O2 -> oxidized 8-benzyl-2-(4-hydroxybenzyl)-6-(4-hydroxyphenyl)imidazo[1,2-a]pyrazin-3(7H)-one + CO2 + hn; native 8-benzyl-2-(4-hydroxybenzyl)-6-(4-hydroxyphenyl)imidazo[1,2-a]pyrazin-3(7H)-one and its derivatives are most promising substrates for use with Renilla luciferin reporter enzyme in cell culture and living animals
Application: biotechnology (use of native coelenterazine and its derivatives e, -f, -h, as substrates for use in cell culture and living animals)

Mulholland, D.J.; Cox, M.; Read, J.; Rennie, P.; Nelson, C. Androgen responsiveness of Renilla luciferase reporter vectors is promoter, transgene, and cell line dependent (2004), Prostate, 59, 115-119.
Organisms: Renilla reniformis
Application: biotechnology (use of enzyme as a reporter is dependent on the promotor driving its expression, the presence of co-transfected transgenes, and the androgen responsiveness of the cell line used)

Roberts, R.; Yount, B.; Sims, A.; Baker, S.; Baric, R. Renilla luciferase as a reporter to assess SARS-CoV mRNA transcription regulation and efficacy of anti-SARS-CoV agents (2006), Adv. Exp. Med. Biol., 581, 597-600.
Organisms: Renilla sp.
Application: molecular biology (development of a reverse genetic model to characterize the pathway of replication and pathogenesis of the SARS coronavirus. Renilla luciferase is used as a reporter gene and inserted into the backbone of the infectious clone of SARS coronavirus to replace ORF 7a/b (SARS wt-Luc), which is believed to have apoptotic effects on host cells. Recombinant viruses with luciferase constructs are isolated and shown to stably maintain the Renilla luciferase gene and to express subgenomic mRNA encoding luciferase. SARS wt-Luc is a viable virus that allows studies of the effect of subgenomic manipulation on virus efficiacy, both in replication and subgenomic production. This approach offers an alternative to plaque assay analysis in testing the efficiency of anti-SARS agents)
Names used: Renilla luciferase

Deo, S.K.; Mirasoli, M.; Daunert, S. Bioluminescence resonance energy transfer from aequorin to a fluorophore: an artificial jellyfish for applications in multianalyte detection (2005), Anal. Bioanal. Chem., 381, 1387-1394.
Organisms: Aequorea victoria
Application: molecular biology (modification of the photoprotein aequorin by attaching selected fluorophores at a unique site on the protein. This will allow for in vitro transfer of bioluminescent energy from aequorin to the fluorophore thus creating an artificial jellyfish. The fluorophores are selected such that the excitation spectrum of the fluorophore overlaps with the emission spectrum of aequorin. By modifying aequorin with different fluorophores, bioluminescent labels with different emission maxima are produced, which will allow for the simultaneous detection of multiple analytes)

Dyer, B.W.; Ferrer, F.A.; Klinedinst, D.K.; Rodriguez, R. A noncommercial dual luciferase enzyme assay system for reporter gene analysis (2000), Anal. Biochem., 282, 158-161.
Organisms: Renilla reniformis
Protein: recombinant
Substrates and products: Renilla luciferin + O2 -> oxidized Renilla luciferin + CO2 + hv
Application: molecular biology (dual luciferase enzyme assay system for reporter gene analysis combining both the firefly luciferase enzyme and the Renilla luciferase enzyme in a nonproprietary buffer)

Inouye, S.; Tsuji, F.I. Cloning and sequence analysis of cDNA for the Ca2+-activated photoprotein, clytin (1993), FEBS Lett., 315, 343-346.
Organisms: Clytia gregaria
Substrates and products: coelenterazine + O2 -> coelenteramide + CO2 + hv
Metals and ions: Ca2+ (the enzyme contains 3 Ca2+-binding sites)
Molecular weight: 21610 Da (calculated from sequence)
Cloning: expression in Escherichia coli
Names used: clytin

Inouye, S. Blue fluorescent protein from the calcium-sensitive photoprotein aequorin is a heat resistant enzyme, catalyzing the oxidation of coelenterazine (2004), FEBS Lett., 577, 105-110.
Organisms: Aequorea forskalea
Substrates and products: coelenterazine + O2 -> ?
Metals and ions: Ca2+ (after treatment with excess EDTA to remove Ca2+ from BFP-aq, the blue fluorescence shifts to a greenish fluorescence. This greenish fluorescent protein (GFP-aq) is identified as a non-covalent complex of apoaequorin with coelenteramide (oxyluciferin) in a molar ratio of 1:1)
KM: 0.0133 mM for coelenterazine (reaction with BFP-aq)
Localisation: the recombinant protein is expressed in the periplasmic space of Escherichia coli
Thermal stability: 95 °C (3 min in the presence of DTT and then cooling on ice, over 93% of the luminescence activity of BFP-aq with coelenterazine is recovered)
Storage: 4°C or -80°C, BFP-aq and gFP-aq do not show significant loss of their fluorescence and luciferase activities after 1 year
Cloning: expression in Escherichia coli
Names used: BFP-aq (a complex of Ca2+-bound apoaequorin with coelenteramide); GFP-aq (a non-covalent complex of apoaequorin with coelenteramide (oxyluciferin) in a molar ratio of 1:1)

Inouye, S.; Sasaki, S. Blue fluorescent protein from the calcium-sensitive photoprotein aequorin: catalytic properties for the oxidation of coelenterazine as an oxygenase (2006), FEBS Lett., 580, 1977-1982.
Organisms: Aequorea forskalea
Substrates and products: coelenterazine + O2 -> coelenteramide + CO2 + hv (blue fluorescent protein from the calcium-binding photoprotein aequorin (BFP-aq) is a complex of Ca2+-bound apoaequorin and coelenteramide, and shows luminescence activity like a luciferase. The oxidation of coelenterazine by BFP-aq in the luciferase reaction and the regeneration process to aequorin might involve the same catalytic site of BFP-aq)
Names used: BFP-aq (a complex of Ca2+-bound apoaequorin and coelenteramide); blue fluorescent protein from the calcium-binding photoprotein aequorin (a complex of Ca2+-bound apoaequorin and coelenteramide)

Cheung, C.Y.; Webb, S.E.; Meng, A.; Miller, A.L. Transient expression of apoaequorin in zebrafish embryos: extending the ability to image calcium transients during later stages of development (2006), Int. J. Dev. Biol., 50, 561-569.
Organisms: Aequorea forskalea
Substrates and products: coelenterazine + O2 -> ?
Application: molecular biology (when aequorin is microinjected into cleavage-stage zebrafish embryos, it is largely used up by about 24 hours. Thus, it is not possible to image Ca2+ signals from later stages of zebrafish development using this approach. Transient expression of apoaequorin (i.e., the protein component of aequorin) using aeq-mRNA in zebrafish embryos and then reconstitution of intact aequorin in vivo by loading the coelenterazine cofactor into the embryos separately provides a valuable tool for monitoring Ca2+ signaling during the 2448 h post fertilization period of zebrafish development. Thus, it effectively extends the aequorin-based Ca2+-imaging window by an additional 24 hours)

Ohashi, W.; Inouye, S.; Yamazaki, T.; Hirota, H. NMR analysis of the Mg2+-binding properties of aequorin, a Ca2+-binding photoprotein (2005), J. Biochem., 138, 613-620.
Organisms: Aequorea forskalea
Metals and ions: Mg2+ (aequorin binds to Mg2+ under physiological conditions which modulates its light emission. The binding of Mg2+ to aequorin prevents the molecule from aggregating and stabilizes it in the monomeric form. Aequorin has two Mg2+ binding sites located within the EF-hands)
Names used: aequorin

Tsuzuki, K.; Tricoire, L.; Courjean, O.; Gibelin, N.; Rossier, J.; Lambolez, B. Thermostable mutants of the photoprotein aequorin obtained by in vitro evolution (2005), J. Biol. Chem., 280, 34324-34331.
Organisms: Aequorea victoria
Protein: Q6J4T7
Variants: D117G (the temperature for 50% inactivation of aequorin bioluminescence by a 30-min heat shock is 5°C higher than wild-type value); D153G (the temperature for 50% inactivation of aequorin bioluminescence by a 30-min heat shock is 7°C higher than wild-type value); E128G (the temperature for 50% inactivation of aequorin bioluminescence by a 30-min heat shock is 2°C higher than wild-type value); E35G (the temperature for 50% inactivation of aequorin bioluminescence by a 30-min heat shock is identical to wild-type value); F149S (the temperature for 50% inactivation of aequorin bioluminescence by a 30-min heat shock is 5°C lower than wild-type value); L170I (the temperature for 50% inactivation of aequorin bioluminescence by a 30-min heat shock is 4°C higher than wild-type value); Q168A/L170V (the temperature for 50% inactivation of aequorin bioluminescence by a 30-min heat shock is 8°C higher than wild-type value); Q168K/L170V (the temperature for 50% inactivation of aequorin bioluminescence by a 30-min heat shock is 8°C higher than wild-type value); Q168R (the temperature for 50% inactivation of aequorin bioluminescence by a 30-min heat shock is 9°C higher than wild-type value); Q168R/L170I (the temperature for 50% inactivation of aequorin bioluminescence by a 30-min heat shock is 13°C higher than wild-type value); Q168R/L170M (the temperature for 50% inactivation of aequorin bioluminescence by a 30-min heat shock is 8°C higher than wild-type value); Q168R/L170V (the temperature for 50% inactivation of aequorin bioluminescence by a 30-min heat shock is 13°C higher than wild-type value); V44A (the temperature for 50% inactivation of aequorin bioluminescence by a 30-min heat shock is 1°C higher than wild-type value)
Thermal stability: 39 °C (temperature for 50% inactivation of aequorin bioluminescence by a 30-min heat shock, mutant enzyme F149S); 44 °C (temperature for 50% inactivation of aequorin bioluminescence by a 30-min heat shock, wild-type enzyme and mutant enzyme E35G); 45 °C (temperature for 50% inactivation of aequorin bioluminescence by a 30-min heat shock, mutant enzyme V44A); 46 °C (temperature for 50% inactivation of aequorin bioluminescence by a 30-min heat shock, mutant enzyme E128G); 48 °C (temperature for 50% inactivation of aequorin bioluminescence by a 30-min heat shock, mutant enzyme L170I); 49 °C (temperature for 50% inactivation of aequorin bioluminescence by a 30-min heat shock, mutant enzyme D117G); 51 °C (temperature for 50% inactivation of aequorin bioluminescence by a 30-min heat shock, mutant enzyme D153G); 52 °C (temperature for 50% inactivation of aequorin bioluminescence by a 30-min heat shock, mutant enzyme Q168AR/L170M, Q168A/L170V and Q168K/L170V); 53 °C (temperature for 50% inactivation of aequorin bioluminescence by a 30-min heat shock, mutant enzyme Q168R); 57 °C (temperature for 50% inactivation of aequorin bioluminescence by a 30-min heat shock, mutant enzymes Q68R/L170I and Q168R/L179V)
Names used: aequorin

Tricoire, L.; Tsuzuki, K.; Courjean, O.; Gibelin, N.; Bourout, G.; Rossier, J.; Lambolez, B. Calcium dependence of aequorin bioluminescence dissected by random mutagenesis (2006), Proc. Natl. Acad. Sci. USA, 103, 9500-9505.
Organisms: Aequorea victoria
Metals and ions: Ca2+ (dependence of mutant and wild-type aequorin luminescence on Ca2+ concentration.Variations of luminescence kinetics, which depend on three EF hands endowed with different calcium affinities, critically determine the amplitude of aequorin responses to biological calcium signals)
Names used: aequorin

Loening, A.M.; Fenn, T.D.; Wu, A.M.; Gambhir, S.S. Consensus guided mutagenesis of Renilla luciferase yields enhanced stability and light output (2006), Protein Eng. Des. Sel., 19, 391-400.
Organisms: Renilla sp.
Protein: recombinant
Substrates and products: coelenterazine + O2 -> ?
KM: 0.0016 mM for coelenterazine (mutant enzyme A55T/C124A/S130A/K136R/A143M/M185V/M253L/S287L); 0.0029 mM for coelenterazine (wild-type enzyme)
kcat: 3.9 s-1 for coelenterazine (wild-type enzyme); 4.9 s-1 for coelenterazine (mutant enzyme A55T/C124A/S130A/K136R/A143M/M185V/M253L/S287L)
Localisation: recombinant enzyme is produced from a periplasmically or cytoplasmically expressed expression plasmid in Escherichia coli
Variants: A55T/C124A/S130A/K136R/A143M/M185V/M253L/S287L (mutant enzyme exhibits a greater than 4-fold enhancement in activity, a 200fold increased resistance to serum inactivation, and a small but measurable 5 nm red shift in the emission spectrum. The enhancement in light output arises from a combination of increases in quantum yield and improvedkinetics); M185V/Q235A (compared with the native enzyme the mutant has twice the rate of inactivation, as measured in murine serum, while incorporating a close to 5fold improvement in light output)
Subunits: monomer (1 * 33800, mutant enzymeA55T/C124A/S130A/K136R/A143M/M185V/M253L/S287L, molar mass moment calculations based on the multi-angle scattering)
Molecular weight: 33800 Da (1 * 33800, mutant enzymeA55T/C124A/S130A/K136R/A143M/M185V/M253L/S287L, molar mass moment calculations based on the multi-angle scattering)
Application: molecular biology (the development of variants of Renilla luciferase, which exhibit significantly improved properties compared with the native enzyme, will allow enhanced sensitivity in existing luciferase-based assays as well as enable the development of novel probes labeled with the luciferase protein)
Names used: RLuc

Venisnik, K.M.; Olafsen, T.; Loening, A.M.; Iyer, M.; Gambhir, S.S.; Wu, A.M. Bifunctional antibody-Renilla luciferase fusion protein for in vivo optical detection of tumors (2006), Protein Eng. Des. Sel., 19, 453-460.
Organisms: Renilla sp.
Application: molecular biology (Renilla luciferase, fused to biospecific sequences such as engineered antibodies, can be administered systemically to provide a novel, sensitive method for optical imaging based on expression of cell surface receptors in living organism)

Inouye, S.; Sshara, Y. Expression, purification and characterization of a photoprotein, clytin, from Clytia gregarium (2007), Protein Expr. Purif., 53, 384-389.
Organisms: Clytia gregaria
Substrates and products: coelenterazine + O2 -> coelenteramide + CO2 + hv (clytin emits light on reacting with Ca2+. The Ca2+ sensitivity of recombinant clytin is lower than that of aequorin)
Metals and ions: Ca2+ (clytin emits light on reacting with Ca2+. The Ca2+ sensitivity of recombinant clytin is lower than that of aequorin)
Cloning: expression of His-tagged apoclytin into the periplasmic space in Escherichia coli

Deng, L.; Vysotski, E.S.; Markova, S.V.; Liu, Z.J.; Lee, J.; Rose, J.; Wang, B.C. All three Ca2+-binding loops of photoproteins bind calcium ions: the crystal structures of calcium-loaded apo-aequorin and apo-obelin (2005), Protein Sci., 14, 663-675.
Organisms: Aequorea victoria
Protein: P07164 (aequorin-1 precursor)
Substrates and products: 2-hydroperoxycoelenterazine + O2 -> ?
Metals and ions: Ca2+ (all three Ca2+-binding loops of photoproteins bind calcium ions)
Crystal structure: microbatch method is used for crystallization. The crystals of Ca2+-loaded apoaequorin are grown from 0.02 M CaCl2, 30% v/v 2-methyl-2,4-pentanediol, and 0.1 M sodium acetate (pH 4.6) during less than 1 week of incubation at 4°C. The maximum size of crystals is 0.35 * 0.3 * 0.25 mm
Names used: aequorin-1

Hanson, J.; Reese, J.; Gorman, J.; Cash, J.; Fraizer, G. Hormone treatment enhances WT1 activation of renilla luciferase constructs in LNCaP cells (2007), Front. Biosci., 12, 1387-1394.
Organisms: Renilla reniformis
Cloning: expression in LNCaP cell, pRL-SV40 cell, pRL-null cell
Application: analysis (the use of control Renilla luciferase vectors as normalizers requires that they not be influenced by any variables in the experiment. The zinc finger transcription factor WT1 effect on luciferase activation varies from no significant effect in 293 and PC3 cells to strong enhancement in LNCaP cells treated with the androgen analog R1881. Hormone enhances WT1-mediated activation of luciferase and these interactions require an intact WT1 zinc finger DNA binding domain)

Auld, D.S.; Southall, N.T.; Jadhav, A.; Johnson, R.L.; Diller, D.J.; Simeonov, A.; Austin, C.P.; Inglese, J. Characterization of chemical libraries for luciferase inhibitory activity (2008), J. Med. Chem., 51, 2372-2386.
Organisms: Renilla reniformis
Substrates and products: D-luciferin + O2 + ATP -> oxidized D-luciferin + CO2 + H2O + AMP + diphosphate + hv
Inhibitors (-): (2Z)-3-[(2-bromophenyl)amino]-1-pyridin-2-ylprop-2-en-1-one; (2Z)-3-[[4-(dimethylamino)cyclohexa-1,5-dien-1-yl]amino]-1-phenylprop-2-en-1-one; (3Z)-3-[[4-(dimethylamino)phenyl]methylidene]-1,3-dihydro-2H-indol-2-one (common name SU4312); 2-(4-ethoxyphenyl)-4-[(4-methylpiperazin-1-yl)carbonyl]quinoline; 2-(4-ethoxyphenyl)-4-[(4-pyridin-2-ylpiperazin-1-yl)carbonyl]quinoline; 2-(4-methylphenyl)-4-[(4-pyrimidin-2-ylpiperazin-1-yl)carbonyl]quinoline; 2-(5-naphthalen-2-yl-1,2,4-oxadiazol-3-yl)pyridine; 2-hydroxy-N'-[(1E)-(2-hydroxyphenyl)methylidene]benzohydrazide (common name SCS); 2-[5-(3-chlorophenyl)-1,2,4-oxadiazol-3-yl]pyridine; 4-(1,4-dioxa-8-azaspiro[4.5]dec-8-ylcarbonyl)-2-(4-ethoxyphenyl)quinoline; 4-amino-6-[(E)-[4'-[(Z)-(8-amino-1-hydroxy-5,7-disulfonato-6,7-dihydronaphthalen-2-yl)diazenyl]-3-methylbiphenyl-4-yl]diazenyl]-5-hydroxy-2,3-dihydronaphthalene-1,3-disulfonate (common name Evans Blue); 4-[1-(1,3-benzothiazol-2-yl)-2-(4-methylpiperazin-1-yl)-2-oxoethyl]phenol; 6-methyl-2-[(Z)-phenyldiazenyl]pyridin-3-ol (common name SIB1757); ethyl 4-[[2-(4-ethoxyphenyl)quinolin-4-yl]carbonyl]piperazine-1-carboxylate; structure-activity relationship of luciferase inhibitors determined by quantitative high-throughput screening. Comparison of effect on various luciferase-based detection reagents; N'-(3-chlorophenyl)-N-[(1Z)-(3-chlorophenyl)methylidene]imidoformamide (common name DCB)
IC50: 0.01 mM for 4-amino-6-[(E)-[4'-[(Z)-(8-amino-1-hydroxy-5,7-disulfonato-6,7-dihydronaphthalen-2-yl)diazenyl]-3-methylbiphenyl-4-yl]diazenyl]-5-hydroxy-2,3-dihydronaphthalene-1,3-disulfonate; 0.011 mM for (2Z)-3-[[4-(dimethylamino)cyclohexa-1,5-dien-1-yl]amino]-1-phenylprop-2-en-1-one; 0.011 mM for 2-(4-ethoxyphenyl)-4-[(4-pyridin-2-ylpiperazin-1-yl)carbonyl]quinoline; 0.011 mM for 4-(1,4-dioxa-8-azaspiro[4.5]dec-8-ylcarbonyl)-2-(4-ethoxyphenyl)quinoline; 0.011 mM for (2Z)-3-[[4-(dimethylamino)cyclohexa-1,5-dien-1-yl]amino]-1-phenylprop-2-en-1-one (pH 7.2, 22°C); 0.011 mM for 2-(4-ethoxyphenyl)-4-[(4-pyridin-2-ylpiperazin-1-yl)carbonyl]quinoline (pH 7.2, 22°C); 0.011 mM for 4-(1,4-dioxa-8-azaspiro[4.5]dec-8-ylcarbonyl)-2-(4-ethoxyphenyl)quinoline (pH 7.2, 22°C); 0.019 mM for (3Z)-3-[[4-(dimethylamino)phenyl]methylidene]-1,3-dihydro-2H-indol-2-one; 0.019 mM for (3Z)-3-[[4-(dimethylamino)phenyl]methylidene]-1,3-dihydro-2H-indol-2-one (pH 7.2, 22°C); 0.02 mM for 2-hydroxy-N'-[(1E)-(2-hydroxyphenyl)methylidene]benzohydrazide; 0.02 mM for ethyl 4-[[2-(4-ethoxyphenyl)quinolin-4-yl]carbonyl]piperazine-1-carboxylate; 0.02 mM for 2-hydroxy-N'-[(1E)-(2-hydroxyphenyl)methylidene]benzohydrazide (pH 7.2, 22°C); 0.02 mM for ethyl 4-[[2-(4-ethoxyphenyl)quinolin-4-yl]carbonyl]piperazine-1-carboxylate (pH 7.2, 22°C); 0.0225 mM for 4-[1-(1,3-benzothiazol-2-yl)-2-(4-methylpiperazin-1-yl)-2-oxoethyl]phenol; 0.0225 mM for 4-[1-(1,3-benzothiazol-2-yl)-2-(4-methylpiperazin-1-yl)-2-oxoethyl]phenol (pH 7.2, 22°C); 0.025 mM for 2-(5-naphthalen-2-yl-1,2,4-oxadiazol-3-yl)pyridine; 0.025 mM for 2-(4-ethoxyphenyl)-4-[(4-methylpiperazin-1-yl)carbonyl]quinoline (IC50 above 0.025 mM); 0.025 mM for 2-(4-methylphenyl)-4-[(4-pyrimidin-2-ylpiperazin-1-yl)carbonyl]quinoline (IC50 above 0.025 mM); 0.025 mM for 2-(5-naphthalen-2-yl-1,2,4-oxadiazol-3-yl)pyridine (pH 7.2, 22°C); 0.036 mM for 6-methyl-2-[(Z)-phenyldiazenyl]pyridin-3-ol; 0.05 mM for (2Z)-3-[(2-bromophenyl)amino]-1-pyridin-2-ylprop-2-en-1-one (IC50 above 0.05 mM); 0.05 mM for 2-[5-(3-chlorophenyl)-1,2,4-oxadiazol-3-yl]pyridine (IC50 above 0.05 mM); 0.05 mM for N'-(3-chlorophenyl)-N-[(1Z)-(3-chlorophenyl)methylidene]imidoformamide (IC50 above 0.05 mM)
Application: analysis (analysis of luciferase inhibitors by quantitative high-throughput screening and comparison of and structure-activity relationship using various luciferase-based detection reagents)
Names used: firefly luciferase; Luc

Loening, A.M.; Fenn, T.D.; Gambhir, S.S. Crystal structures of the luciferase and green fluorescent protein from Renilla reniformis (2007), J. Mol. Biol., 374, 1017-1028.
Organisms: Renilla reniformis
Protein: P27652 (variant RLuc8)
Variants: K25A/E277A (surface mutations made with the intention that they would aid in crystallization, not involved in contacts between proteins in the crystal)
Subunits: monomer (1 * 36800, mass spectrometry, 1 * 36900, calculated)
Molecular weight: 33800 Da (gel filtration); 36800 Da (1 * 36800, mass spectrometry, 1 * 36900, calculated); 36900 Da (1 * 36800, mass spectrometry, 1 * 36900, calculated)
Crystal structure: free enzyme and in complex with coelenterazine,and mutant K25A/E277A. Diffraction to 1.4 A. Structures demonstrate a classic alpha/beta-hydrolase fold. The presumptive catalytic triad residues are D120, E144, and H285. Additionally determination of structure of the accessory green fluorescent protein
Cloning: expression of stabilized variant RLuc8 with noncleavable N-terminal His6-tag

Hoshino, H.; Nakajima, Y.; Ohmiya, Y. Luciferase-YFP fusion tag with enhanced emission for single-cell luminescence imaging (2007), Nat. Methods, 4, 637-639.
Organisms: Renilla reniformis
Cloning: expression in HeLa-cell
Application: analysis (development of a bioluminiscent probe composed of peptide EYFP and luciferase for near-real-time single-cell imaging using bioluminescence resonance energy transfer BRET. The probe exhibits enhanced luciferase luminescence intensity and appropriate subcellular distribution when it is fused to targeting-signal peptides or histone H2AX. It allows high spatial and temporal resolution microscopy of living cells)

Titushin, M.S.; Markova, S.V.; Frank, L.A.; Malikova, N.P.; Stepanyuk, G.A.; Lee, J.; Vysotski, E.S. Coelenterazine-binding protein of Renilla muelleri: cDNA cloning, overexpression, and characterization as a substrate of luciferase (2008), Photochem. Photobiol. Sci., 7, 189-196.
Organisms: Renilla muelleri
Protein: Luc1 (C9V492)
Substrates and products: coelenterazine + O2 -> coelenteramide + CO2 + hv (coelenterazine is bound by coelenterazine-binding protein. In combinantion with renilla luciferase, addition of only one Ca2+-ion is sufficient to release coelenterazine as a substrate. The combination of the two proteins generates bioluminescence with higher reaction efficiency than using free coelenterazine alone)
Subunits: luciferase may form a complex with coelenterazine-binding protein. In combinantion with renilla luciferase, addition of only one Ca2+-ion is sufficient to release coelenterazine from coelenterazine-binding protein as a substrate. The combination of the two proteins generates bioluminescence with higher reaction efficiency than using free coelenterazine alone

Woo, J.; Howell, M.H.; von Arnim, A.G. Structure-function studies on the active site of the coelenterazine-dependent luciferase from Renilla (2008), Protein Sci., 17, 725-735.
Organisms: Renilla reniformis
Protein: P27652
Inhibitors (-): diethyldicarbonate
Variants: A164W 73% of wild-type activity; D120E 1.1% of wild-type activity; D120F no activity detected; D120Y no activity detected; E144D 5.6% of wild-type activity; E144F no activity detected; E144Y no activity detected; E160N 27.2% of wild-type activity; F180C 14.3% of wild-type activity; F180T 5.4% of wild-type activity; F180Y 11.0% of wild-type activity; F180Y 61.8% of wild-type activity; F261A no activity detected; F261S no activity detected; H285A 11.3% of wild-type activity; H285D no activity detected; H285K no activity detected; H285N 0.1% of wild-type activity; I140L 113% of wild-type activity; I163F 11.0% of wild-type activity; I223W 0.2% of wild-type activity; K189D 24.7% of wild-type activity; K193S 54.8% of wild-type activity; K308I 47.5% of wild-type activity; M185G 16.7% of wild-type activity; N53C 3.4% of wild-type activity; N53G 0.5% of wild-type activity; N53H 2.1% of wild-type activity; N53M 1.8% of wild-type activity; N53P no activity detected; N53Q 25.1% of wild-type activity; N53R 90% of wild-type activity; N53S 20.7% of wild-type activity; P157R 101% of wild-type activity; P220C 72.7% of wild-type activity; P220E 4.9% of wild-type activity; P220F 15.7% of wild-type activity; P220G 548% of wild-type activity; P220L 500% of wild-type activity; P220M 140% of wild-type activity; P220Q 222% of wild-type activity; P220S 55.4% of wild-type activity; P220T 89.6% of wild-type activity; P220V 70.5% of wild-type activity; T184C 62.7% of wild-type activity; T184F 46.1% of wild-type activity; W121A 26.8% of wild-type activity; W121G 4.9% of wild-type activity; W121R 1.1% of wild-type activity; W121S 17.3% of wild-type activity; W121Y 3.1% of wild-type activity
Crystal structure: molecular docking simulations with the coelenterazine substrate. Two triads of residues are critical for catalysis. Putative catalytic triad residues D120, E144, and H285 bear only limited resemblance to those of aequorin. Residues N53, W121, and P220 are also involved in catalysis